Relations of Homo sapiens dihydrolipoamide in Recon X, through Pathway Commons
Pathway Commons derived these pairs by rule from the database's reactions. Any PMIDs belong to those reactions, and may not test the pair.

dihydrolipoamide is produced from (6S)-5,6,7,8-tetrahydrofolate(2-) [PMID 15355973]; S(6)-acetyldihydrolipoamide [PMID 12108679, 14741190]; S(8)-(2-methylbutanoyl)dihydrolipoamide [PMID 1943690]; S(8)-(2-methylpropanoyl)dihydrolipoamide [PMID 1429740, 1943690, 2699399, 7963542, 9665099, 10966480]; S(8)-(3-methylbutanoyl)dihydrolipoamide [PMID 1943690]; S(8)-glutaryldihydrolipoamide [PMID 9620315]; S(8)-succinyldihydrolipoamide [PMID 8076640, 9620315]; coenzyme A(4-) [PMID 1429740, 1943690, 2699399, 7963542, 8076640, 9620315 and 4 more]; lipoamide [PMID 15355973].
dihydrolipoamide is used to produce S(8)-(2-methylpropanoyl)dihydrolipoamide [PMID 2699399, 9665099]; S(8)-succinyldihydrolipoamide [PMID 8076640, 9620315]; coenzyme A(4-) [PMID 2699399, 8076640, 9620315, 9665099]; lipoamide [PMID 15355973].
dihydrolipoamide reacts with isobutyryl-CoA(4-) [PMID 2699399, 9665099]; succinyl-CoA(5-) [PMID 8076640, 9620315].